3-hydroxy-L-homotyrosine biosynthesis (MetaCyc pathway; reactions matched in BKMS-react)

-  (EC 2.3.3): 3-(4-hydroxyphenyl)pyruvate + acetyl-CoA + H2O = 2-(4-hydroxybenzyl)-malate + coenzyme A + H+
   note: natural substrates
   ids: MetaCyc RXN-16493
-  (EC 2.6.1): 4-(4-hydroxyphenyl)-2-oxobutanoate + amino acid = L-homotyrosine + 2-oxo acid
   note: natural substrates, generic
   ids: MetaCyc RXN-16496
-  (EC 1.14.11): L-homotyrosine + 2-oxoglutarate + dioxygen = 3-hydroxy-L-homotyrosine + succinate + CO2
   note: natural substrates
   ids: MetaCyc RXN-16497
-  (EC 5.4.4): 2-(4-hydroxybenzyl)-malate = 3-(4-hydroxybenzyl)-malate
   note: natural substrates
   ids: MetaCyc RXN-16494
-  (EC 1.1.1): 3-(4-hydroxybenzyl)-malate + NAD+ = 4-(4-hydroxyphenyl)-2-oxobutanoate + NADH + CO2
   note: natural substrates
   ids: MetaCyc RXN-16495
Gene names in square brackets are Swiss-Prot proteins with that EC number.